borrelidin
Homo sapiens, Comparative Toxicogenomics Database, MeSH C005066

Borrelidin results in increased activity of protein:
- CASP3, CASP8 (PMID 14563161)
- EIF2AK4 (PMID 21678129)

Borrelidin results in increased cleavage of protein:
- CASP3 (PMID 26271225)

Borrelidin results in increased expression of protein:
- DDIT3 (PMID 21678129)

Borrelidin results in increased phosphorylation of protein:
- EIF2A (PMID 26271225)

Borrelidin results in decreased activity of protein:
- TARS1 (PMID 25489076)

Borrelidin affects the splicing of mRNA:
- VEGFA (PMID 22822423)

Borrelidin analog affects the splicing of mRNA:
- VEGFA (PMID 22822423)

Borrelidin analog binds to protein:
- WBP4 (PMID 22822423)

Borrelidin binds to protein:
- WBP4 (PMID 22822423)

Interactions in context:
- BCL2 protein results in decreased susceptibility to borrelidin (PMID 24155182)
- borrelidin analog binds to and affects the folding of TARS1 protein (PMID 26271225)
- borrelidin binds to and affects the folding of TARS1 protein (PMID 26271225)
- borrelidin binds to and results in decreased activity of TARS1 protein (PMID 25824639)
- borrelidin analog inhibits the reaction [WBP4 protein affects the splicing of VEGFA mRNA] (PMID 22822423)

Effects on cell and tissue processes:
- borrelidin analog inhibits the reaction [[TNF protein results in increased secretion of TARS1 protein] which results in increased angiogenesis], in Human Umbilical Vein Endothelial Cells (PMID 23425968)
- borrelidin analog inhibits the reaction [[VEGFA protein results in increased secretion of TARS1 protein] which results in increased angiogenesis], in Human Umbilical Vein Endothelial Cells (PMID 23425968)
- borrelidin analog results in decreased angiogenesis, in Human Umbilical Vein Endothelial Cells (PMID 26271225)
- borrelidin results in decreased angiogenesis, in Human Umbilical Vein Endothelial Cells (PMID 26271225)
- borrelidin analog inhibits the reaction [[TNF protein results in increased secretion of TARS1 protein] which results in increased blood vessel endothelial cell migration], in Human Umbilical Vein Endothelial Cells (PMID 23425968)
- borrelidin analog inhibits the reaction [[VEGFA protein results in increased secretion of TARS1 protein] which results in increased blood vessel endothelial cell migration], in Human Umbilical Vein Endothelial Cells (PMID 23425968)
- borrelidin results in decreased cell migration, in Cell Line, Tumor (PMID 19661304)
- borrelidin results in decreased cell population proliferation, in Jurkat Cells (PMID 21678129)
- borrelidin results in decreased cell population proliferation, in Human Umbilical Vein Endothelial Cells (PMID 26271225)
- benzoylcarbonyl-aspartyl-glutamyl-valyl-aspartyl-fluoromethyl ketone inhibits the reaction [borrelidin results in increased positive regulation of apoptotic process], in Human Umbilical Vein Endothelial Cells (PMID 14563161)
- benzyloxycarbonyl-isoleucyl-glutamyl-threonyl-aspartic acid fluoromethyl ketone inhibits the reaction [borrelidin results in increased positive regulation of apoptotic process], in Human Umbilical Vein Endothelial Cells (PMID 14563161)
- borrelidin results in increased positive regulation of apoptotic process, in Jurkat Cells (PMID 21678129)
- borrelidin results in increased positive regulation of apoptotic process, in Human Umbilical Vein Endothelial Cells (PMID 14563161, 26271225)
- BCL2 protein inhibits the reaction [borrelidin results in increased positive regulation of cell death], in Cell Line, Tumor (PMID 24155182)
- borrelidin results in increased positive regulation of cell death, in Breast, Cell Line, Tumor (PMID 24155182)
- borrelidin results in increased positive regulation of cell death, in Breast, Epithelial Cells, Cell Line (PMID 24155182)
- borrelidin results in increased positive regulation of cell death, in Human Umbilical Vein Endothelial Cells (PMID 24155182)
- borrelidin results in increased positive regulation of cell death, in Jurkat Cells (PMID 24155182)
- borrelidin results in increased positive regulation of cellular response to amino acid starvation, in Human Umbilical Vein Endothelial Cells (PMID 26271225)
- borrelidin affects regulation of alternative mRNA splicing, via spliceosome, in Retinal Pigment Epithelium, Cell Line (PMID 22822423)
- borrelidin results in increased regulation of cell cycle, in Jurkat Cells (PMID 21678129)
- borrelidin results in increased regulation of cell cycle, in Human Umbilical Vein Endothelial Cells (PMID 26271225)
